Optc (MGI:MGI:2151113)
Organism: Mus musculus
Type: Gene Ontology causal activity model

Annotated activities:
- Optc has no recorded molecular function [no data found: GO_REF:0000015]
- Optc acts causally upstream of or within negative regulation of angiogenesis [mutant phenotype: PMID 22159013]
Other statements:
- Optc (located in extracellular matrix (part of eye)) [direct assay: PMID 22159013]